ATF5 (activating transcription factor 5)
Signalling relations curated in SPIKE. Organism: Homo sapiens.

Interacts with: TRIB3 (Y2H) [PMID 12743605, 17145710]; DISC1 (Y2H) [PMID 12812986, 17145710]